MNXR180641: R_REner06_p

Reaction: ATP (MNXM3) = ADP (MNXM40333) + hv (MNXM527199) + phosphate (MNXM9)
Not balanced or not checked.
Compounds:
- ATP (MNXM3; chebi:30616), C10H12N5O13P3, charge -4, SMILES NC1=NC=NC2=C1N=CN2[C@@H]1O[C@H](COP(=O)([O-])OP(=O)([O-])OP(=O)([O-])[O-])[C@@H](O)[C@H]1O
- ADP (MNXM40333; chebi:456216), C10H12N5O10P2, charge -3, SMILES NC1=NC=NC2=C1N=CN2[C@@H]1O[C@H](COP(=O)([O-])OP(=O)([O-])[O-])[C@@H](O)[C@H]1O
- hv (MNXM527199; seedM:cpd30058)
- phosphate (MNXM9; chebi:43474), HO4P, charge -2, SMILES [H]OP(=O)([O-])[O-]

The same reaction in each source database:
- ModelSEED rxn34329 (R_REner06_p): 2 ADP + 2 Phosphate + 2 hv = 2 ATP
